Pathway figure: Schematic diagram depicting the polyamine metabolic pathway
Paper: Spermidine/spermine-N1-acetyltransferase ablation protects against liver and kidney ischemia-reperfusion injury in mice. Kamyar Zahedi, et al. Am J Physiol Gastrointest Liver Physiol. 2009 Apr;296(4):G899-G909. PMC2670665, F1

Caption: Schematic diagram depicting the polyamine metabolic pathway. Spermidine (Spd) and spermine (Spm) are synthesized by the sequential addition of aminopropyl groups derived from decarboxylated S-adenosylmethionine (dcSAM) onto putrescine (Put) and Spd to form Spd and Spm, respectively. Catabolism of polyamines proceeds via the backconversion pathway or via the 1-step Spm oxidation by spermine oxidase (SMO). In the spermidine/spermine N-1-acetyltransferase (SSAT)/polyamine oxidase (PAO)-mediated polyamine backconversion pathway, Spm and Spd are first acetylated by SSAT, the rate-limiting enzyme of the pathway, and then oxidized by PAO, leading to Put and cytotoxic by-products (i.e., H2O2, acetyl-3-aminopropionaldehyde). SAM, S-adenosylmethionine; SAMDC, S-adenosylmethionine decarboxylase; MTA, 5-methylthioadenosine; ODC, ornithine decarboxylase.
